Automatic matches of the figure's words to Homo sapiens gene names (unchecked): YES1, WASH6P, WASHC1, RPL11, IGKV1-6, JPT2, RPL12, RSL1D1, IGKV1-5

Caption: Physical risk pathway and scenario tree for the introduction and transmission of foot-and-mouth disease virus (FMDV) to dairy farms via raw milk transportation in Ban Thi District, Lamphun Province, Thailand. The diagram illustrates the sequential events of FMDV entry and exposure, categorized into entry assessment (from an infected farm to the milk collection center) and exposure assessment (from the milk collection center to another dairy farm). The scenario tree details specific likelihoods (L1–L12) at each critical juncture of the pathway
Paper: Qualitative Risk Assessment of Foot-and-Mouth Disease Virus Introduction and Transmission to Dairy Farms via Raw Milk Transportation in Thailand: A Scenario-Based Approach. Patidpong Chumsang, et al. Vet Sci. 2025 Jul;12(7). PMC12300104, F2
Pathway figure: Physical risk pathway and scenario tree for the introduction and transmission of foot-and-mouth disease virus (FMDV) to dairy farms via raw milk transportation in Ban Thi District, Lamphun Province, Thailand
